A KEGG ortholog group

## Functional classification
  KEGG Orthology (KO) > Brite Hierarchies > Viral protein families > Viral proteins
  Viral proteins > +ssRNA viruses > Betaflexiviridae

This ortholog is Betaflexiviridae RNA replication polyprotein.
KEGG ortholog K26628
Symbol: ORF1

## References
  Cavileer TD et al. Nucleotide sequence of the carlavirus associated with blueberry scorch and similar diseases. J Gen Virol 75 ( Pt 4):711-20 (1994) PMID:8151289
  Lawrence DM et al. Autocatalytic processing of the 223-kDa protein of blueberry scorch carlavirus by a papain-like proteinase. Virology 207:127-35 (1995) PMID:7871721
